beta-D-galactosyl-(1->3)-[N-acetyl-alpha-neuraminosyl-(2->6)]-N-acetyl-beta-galactosaminyl-(1->4)-[N-acetyl-alpha-neuraminosyl-(2->8)-N-acetyl-alpha-neuraminosyl-(2->3)]-beta-D-galactosyl-(1->4)-beta-D-glucosyl-(11')-ceramide(3-)

SwissLipids class SLM:000782026.
Parent class: Ganglioside
Formula: C63H98N5O47R2
SMILES: [C@@]1(O[C@H]2[C@H]([C@H](O[C@H]([C@@H]2O)O[C@@H]3[C@H](O[C@@H](OC[C@@H]([C@@H](*)O)NC(=O)*)[C@@H]([C@H]3O)O)CO)CO)O[C@H]4[C@@H]([C@H]([C@@H](O)[C@H](O4)CO[C@]5(O[C@]([C@@H]([C@H](C5)O)NC(C)=O)([C@@H]([C@@H](CO)O)O)[H])C([O-])=O)O[C@@H]6O[C@@H]([C@@H]([C@@H]([C@H]6O)O)O)CO)NC(C)=O)(O[C@]([C@H](NC(=O)C)[C@H](C1)O)([C@@H]([C@H](O[C@]7(O[C@]([C@@H]([C@H](C7)O)NC(C)=O)([C@@H]([C@@H](CO)O)O)[H])C([O-])=O)CO)O)[H])C([O-])=O
ChEBI: CHEBI:142069
Subclasses: Ganglioside GT1b alpha(d18:1(4E)); Ganglioside GT1b alpha(d18:0); Ganglioside GT1b alpha(t18:0); Ganglioside GT1b alpha(d20:0); Ganglioside GT1b alpha(d20:1(4E))